Compound: 2-Methylpyridine
KEGG compound C14447
Also called: 2-Picoline

[Properties]
- Formula: C6H7N
- Exact mass: 93.0578
- Mol weight: 93.13

[Cross-references]
- CAS: 109-06-8
- PubChem: 17395447
- ChEBI: 50415
- J-GLOBAL: J5.087C
